MNXR136421: PEPT_HP

Reaction: CMP + Phosphatidylethanolamine Hp specific = CDP-ethanolamine + 1-2-DiacylglycerolHpspecific
Not balanced or not checked.
Compounds:
- CMP (MNXM1103302; chebi:60377), C9H12N3O8P, charge -2, SMILES NC1=NC(=O)N([C@@H]2O[C@H](COP(=O)([O-])[O-])[C@@H](O)[C@H]2O)C=C1
- Phosphatidylethanolamine Hp specific (MNXM7648; biggM:pe_HP)
- CDP-ethanolamine (MNXM1103456; chebi:57876), C11H19N4O11P2, charge -1, SMILES NC1=NC(=O)N([C@@H]2O[C@H](COP(=O)([O-])OP(=O)([O-])OCC[NH3+])[C@@H](O)[C@H]2O)C=C1
- 1-2-DiacylglycerolHpspecific (MNXM9577; seedM:cpd16097)
EC numbers: 2.7.8.1 (ethanolaminephosphotransferase)

The same reaction in each source database:
- ModelSEED rxn10980 (PEPT_HP; ethanolaminephosphotransferase): CMP + H+ + PhosphatidylethanolamineHpspecific = CDPethanolamine + 1-2-DiacylglycerolHpspecific
